Caption: a | Infection with Borrelia burgdorferi activates the immune deficiency (IMD) pathway in Ixodes scapularis. On activation, p47 is polyubiquitylated by X-linked inhibitor of apoptosis (XIAP) in complex with the Bendless–Uev1a heterodimer. Downstream signalling through Kenny results in phosphorylation of Relish and transcription of antimicrobial peptides (AMPs). b | Uninfected I. scapularis can ingest mouse interferon-γ (IFNγ) along with the bloodmeal when feeding on B. burgdorferi infected mice. Mouse IFNγ signals in the tick gut through an unknown receptor, resulting in STAT-mediated activation of a Rho-like GTPase (IGTPase) and production of the AMP Dae2. c | Certain microbiota compositions enable activation of the JAK–STAT pathway by an unknown molecular signal and in turn induce the expression of peritrophin genes. Peritrophins are crucial for the formation of a structurally intact peritrophic matrix. B. burgdorferi uses the peritrophic matrix as a shield or barrier protecting it from toxic contents during colonization of the gut epithelium. STAT-induced immune effectors, as well as environmental changes, can alter the microbiota composition. Certain changes in the microbiota composition impair JAK–STAT signalling, and this results in decreased expression of peritrophins, leading to a thinner and compromised peritrophic matrix. A compromised peritrophic matrix no longer functions as a protective shield and thus impairs B. burgdorferi colonization of the gut epithelium.
Paper: Interactions between Borrelia burgdorferi and ticks. Cheyne Kurokawa, et al. Nat Rev Microbiol. 2020 Jul 10 :1-14. PMC7351536, F3
Pathway figure: Interactions between Borrelia burgdorferi and ticks
